Ligand: osimertinib
Type: synthetic organic, approved drug

Targets:
- epidermal growth factor receptor [EGFR] (inhibitor, inhibition; pIC50 6.3; human; PMID 27071706)
- epidermal growth factor receptor [EGFR] (inhibitor, inhibition; pIC50 6.3; human; WT EGFR; PMID 24893891)
- epidermal growth factor receptor [EGFR] (inhibitor, inhibition; pIC50 8.2; human; ex19del/T790M EGFR; PMID 24893891)